# low-affinity ferrous iron transport protein
KEGG ortholog K19792
Symbol: FET4

[Functional classification]
- KEGG Orthology (KO) > Brite Hierarchies > Protein families: signaling and cellular processes > Transporters
- Transporters > Other transporters > Others

[Genes in model organisms]
- Saccharomyces cerevisiae (budding yeast): FET4
- Schizosaccharomyces pombe (fission yeast): fet4

[Cross-references]
- COG: COG5478
- GO: 0005381
- TC: 9.A.9.1.1

[References]
- Dix DR et al. The FET4 gene encodes the low affinity Fe(II) transport protein of Saccharomyces cerevisiae. J Biol Chem 269:26092-9 (1994) PMID:7929320
